Organism: Homo sapiens

Subunits:
Mitochondrial Rho GTPase 2 (RHOT2, UniProt Q8IXI1), EC 3.6.5.-. Mitochondrial GTPase involved in mitochondrial trafficking. Probably involved in control of anterograde transport of mitochondria and their subcellular distribution (By similarity).
Trafficking kinesin-binding protein 1 (TRAK1, UniProt Q9UPV9). Involved in the regulation of endosome-to-lysosome trafficking, including endocytic trafficking of EGF-EGFR complexes and GABA-A receptors.

Enzyme or complex: MIRO2-Milton complex